Ddost, dolichyl-di-phosphooligosaccharide-protein glycotransferase (Mus musculus)
============================================================

Lipid-related gene in the LIPID MAPS Proteome Database (LMP003187). Gene ID 13200. UniProt O54734.

Synonyms: -
Map Location: 4 D3 4
EC Number: 2.4.99.18
Catalytic Activity: Dolichyl diphosphooligosaccharide + [protein]- L-asparagine = dolichyl diphosphate + a glycoprotein with the oligosaccharide chain attached by N-beta-D-glycosyl linkage to a protein L-asparagine.
Function: Essential subunit of the N-oligosaccharyl transferase (OST) complex which catalyzes the transfer of a high mannose oligosaccharide from a lipid-linked oligosaccharide donor to an asparagine residue within an Asn-X-Ser/Thr consensus motif in nascent polypeptide chains.
Pathway: Protein modification; protein glycosylation.
Similarity: Belongs to the DDOST 48 kDa subunit family. {ECO:0000305}.
Subcellular Location: Endoplasmic reticulum membrane {ECO:0000250}; Single-pass type I membrane protein {ECO:0000250}.
Subunit: Component of the oligosaccharyltransferase (OST) complex. OST seems to exist in different forms which contain at least RPN1, RPN2, OST48, DAD1, OSTC, KRTCAP2 and either STT3A or STT3B. OST can form stable complexes with the Sec61 complex or with both the Sec61 and TRAP complexes even after release from the ribosome. Also identified as part of a complex which includes CANX, DERL1, DERL2, DDOST/OST48, RPN1, RPN2, SELK, VIMP, STT3A AND VCP. This contains known members of the OST complex and may be a form of this complex (By similarity). {ECO:0000250}.
KEGG pathways: N-Glycan biosynthesis; Protein processing in endoplasmic reticulum
Reactome pathways: Advanced glycosylation endproduct receptor signaling
GO function: dolichyl-diphosphooligosaccharide-protein glycotransferase activity (IEA)
GO process: protein glycosylation (ISS); protein N-linked glycosylation via asparagine (IEA); response to cytokine (IEA); T cell activation (IEA)
GO component: integral component of membrane (IEA); oligosaccharyltransferase complex (ISS)
Domains: Dolichyl-diphosphooligosaccharide--protein glycosyltransferase subunit WBP1